Short Term Hypoxia Synergizes with Interleukin 15 Priming in Driving Glycolytic Gene Transcription and Supports Human Natural Killer Cell Activities
Short Term Hypoxia Synergizes with Interleukin 15 Priming in Driving Glycolytic Gene Transcription and Supports Human Natural Killer Cell Activities. Sonia Y. Velásquez, et al. J Biol Chem. 2016 Jun 17;291(25):12960-12977. PMC4933215, F2a

Mapping of gene expression changes in NK cells by IL-15 priming and hypoxia onto Hif-1 signaling and glycolytic pathways. Microarray analysis was performed on NK cells isolated from whole blood of five healthy donors and cultured at 20% O2 or 1% O2 for 22 h without or with IL-15 (45 ng/ml) during the final 6 h. Total RNA was hybridized onto human genome array chips. Data were subjected to GSEA using KEGG pathways applying an FDR-adjusted probability (FDR q-value) threshold of pathway enrichment of 0.05. By far, the strongest associations for hypoxia were seen with the HIF-1 signaling and glycolysis pathways after priming, although there were no significant associations for hypoxia without priming (). Significant mean transcriptional changes of >1.25-fold relative to standard culture conditions (legend on top) are mapped onto Hif-1 signaling (A) and glycolytic (B) pathways and the PPP (C) using a binary logarithmic color scale with white for no change, green for decreased, and red for increased mean gene expression levels. Glycolytic genes assigned to both KEGG pathways are included in the glycolytic pathway (B), which is further complemented by the SLC16A1/3 and PC genes encoding lactate transporters Mct1/4 and pyruvate carboxylase, respectively. For the display of integer pathways and to avoid gaps, some genes are included even when showing non-significant or below threshold changes (printed in gray). In the Hif-1 signaling pathway (A), mean changes are also given by way of exemption for eponymous HIF1A as well as for PIK3CD and CDKN1A, which both appear to contribute to isoform switches. Names of genes selected for RT-PCR validation () are printed in bold. Where the gene name is not reminiscent of the protein name, the latter is added in parentheses ((A) Phd2, Hif1B, and p21/27) or replaces the gene name ((B) TIGAR for “TP53-inducible glycolysis and apoptosis regulator” encoded by the C12orf5 gene).

Text mining of the figure suggests these Homo sapiens genes: MAP2K1, IRF6, IGF1R, CDKN1B, CREBBP, AKT2, MKNK1, PRKCA, IL15, CUL2, EIF4EBP1, ARNT, MTOR, AKT1, CAMK2G, CDKN1A, HIF1A, PLCG2, RBX1, RPS6, ELOC, EGLN1, EIF4E, PRKCB, ERBB2, PYCARD, BCL2, CAMK2D, PRKCQ, PRKCZ, PIK3R2, IFNG, IFNGR1, PRKCE, ELOB, TFRC, PRKCD, PIK3CD, PRKCG, NFKB1, PRKD3, SETD2, PIK3R3, DUSP11, TLR4, VEGFA, VHL, PRKCH, PRKCI, MAPK3, MAPK1
